salicylate glucosides biosynthesis I

Source: MetaCyc pathway diagram

Processes:
1. UDP-α-D-glucose + salicylate => salicylate 2-O-β-D-glucoside + UDP + H+
   catalysed by: UDP-glucose:scopoletin O-β-D-glucosyltransferase; AtSGT1
2. salicylate 2-O-β-D-glucoside => 2,5-dihydroxybenzoate 2-O-β-D-glucoside

Identifier: PWY-6621
